Relations of Homo sapiens MIR4531 in Comparative Toxicogenomics Database, through Pathway Commons

MIR4531 is affected by isoprene [PMID 31765140]; sodium arsenite [PMID 28972549].